Pathway figure: PKA targets in myofibers
Paper: cAMP signaling in skeletal muscle adaptation: hypertrophy, metabolism, and regeneration. Rebecca Berdeaux, et al. Am J Physiol Endocrinol Metab. 2012 Jul 1;303(1):E1-E17. PMC3404564, Fig. 2

Caption: PKA targets in myofibers. Some specific substrates include the Na+-K+ pump, phospholemman, LTCC, RyR1, phospholamban (slow-twitch fibers only), glycogen synthetase, phosphorylase kinase, and CREB. Other general cellular processes for which specific targets are not clearly identified are also depicted: nAChR degradation, protein synthesis, the ubiquitin-proteasome pathway, and migration (undifferentiated myoblasts only). This is a partial depiction of PKA substrates.
